Functional roles, each with the reactions it catalyses.

Cystathionine gamma-synthase (EC 2.5.1.48)
  H2O + O-Succinyl-L-homoserine => NH3 + Succinate + H+ + 2-Oxobutyrate (rxn00740)
  L-Cysteine + O-Succinyl-L-homoserine => Succinate + H+ + Cystathionine (rxn01816)
  L-Cysteine + O-Acetyl-L-homoserine => Acetate + H+ + Cystathionine (rxn02302)
Cystathionine gamma-lyase (EC 4.4.1.1)
  H2O + L-Cysteine <=> NH3 + Pyruvate + H+ + H2S (rxn00566)
  H2O + Cystathionine <=> NH3 + L-Cysteine + 2-Oxobutyrate (rxn00742)
Cystathionine beta-lyase (EC 4.4.1.8)
  H2O + L-Cysteine <=> NH3 + Pyruvate + H+ + H2S (rxn00566)
  H2O + Cystathionine <=> NH3 + Pyruvate + Homocysteine (rxn00950)
Cysteine synthase (EC 2.5.1.47)
  H2S + O-Acetyl-L-serine => Acetate + L-Cysteine (rxn00649)
  H2S2O3 + O-Acetyl-L-serine + trdrd <=> Acetate + H+ + Sulfite + L-Cysteine + trdox (rxn05733)
5-methyltetrahydropteroyltriglutamate--homocysteine methyltransferase (EC 2.1.1.14)
  Homocysteine + 5-Methyltetrahydropteroyltri-L-glutamate => L-Methionine + Tetrahydropteroyltri-L-glutamate (rxn03052)
  S-Adenosyl-homocysteine + H+ + 5-Methyltetrahydropteroyltri-L-glutamate => S-Adenosyl-L-methionine + Tetrahydropteroyltri-L-glutamate (rxn11944)
Archaeal S-adenosylmethionine synthetase (EC 2.5.1.6)
  H2O + ATP + L-Methionine => Phosphate + PPi + S-Adenosyl-L-methionine (rxn00126)
Homoserine kinase (EC 2.7.1.39)
  ATP + L-Homoserine <=> ADP + H+ + O-Phospho-L-homoserine (rxn01300)
Homoserine O-acetyltransferase (EC 2.3.1.31)
  Acetyl-CoA + L-Homoserine => CoA + O-Acetyl-L-homoserine (rxn01303)
O-acetylhomoserine sulfhydrylase (EC 2.5.1.49)
  H2S + O-Acetyl-L-homoserine => Acetate + Homocysteine (rxn00952)
  H2S2O3 + O-Acetyl-L-homoserine + trdrd <=> Acetate + H+ + Sulfite + Homocysteine + trdox (rxn06078)
CoB--CoM heterodisulfide reductase subunit A (EC 1.8.98.1)
  CoM-S-S-CoB + Dihydromethanophenazine <=> CoM + HTP + Methanophenazine (rxn03126)
Adenylyl-sulfate reductase [thioredoxin] (EC 1.8.4.10)
  3-phosphoadenylylsulfate + trdrd <=> Adenosine 3-5-bisphosphate + H+ + Sulfite + trdox (rxn05239)
  APS + trdrd <=> AMP + H+ + Sulfite + trdox (rxn05256)
Phosphoadenylyl-sulfate reductase [thioredoxin] (EC 1.8.4.8)
  3-phosphoadenylylsulfate + trdrd <=> Adenosine 3-5-bisphosphate + H+ + Sulfite + trdox (rxn05239)
  APS + trdrd <=> AMP + H+ + Sulfite + trdox (rxn05256)
Biotin synthase (EC 2.8.1.6)
  S-Adenosyl-L-methionine + S + Dethiobiotin => L-Methionine + H+ + BIOT + 5'-Deoxyadenosine (rxn08180)
Cysteinyl-tRNA synthetase (EC 6.1.1.16)
  (nothing) <=> Protein biosynthesis (rxn13782)
Phosphopantothenoylcysteine synthetase (EC 6.3.2.5)
  H+ + (R)-4'-Phosphopantothenoyl-L-cysteine => CO2 + Phosphopantetheine (rxn02341)
  CTP + L-Cysteine + 4-phosphopantothenate => PPi + CMP + H+ + (R)-4'-Phosphopantothenoyl-L-cysteine (rxn09177)
  ATP + L-Cysteine + 4-phosphopantothenate => PPi + AMP + H+ + (R)-4'-Phosphopantothenoyl-L-cysteine (rxn12512)
O-succinylhomoserine sulfhydrylase (EC 4.2.99.9)
  H2S + O-Succinyl-L-homoserine => Succinate + Homocysteine (rxn05957)
Cysteine desulfurase (EC 2.8.1.7)
  ATP + L-Tyrosine + L-Cysteine + 1-deoxy-D-xylulose5-phosphate => H2O + CO2 + PPi + AMP + L-Alanine + H+ + 4-Methyl-5--2-phosphoethyl-thiazole + 4-Hydroxy-benzylalcohol (rxn09310)
Thiamine biosynthesis protein thiI
  ATP + L-Tyrosine + L-Cysteine + 1-deoxy-D-xylulose5-phosphate => H2O + CO2 + PPi + AMP + L-Alanine + H+ + 4-Methyl-5--2-phosphoethyl-thiazole + 4-Hydroxy-benzylalcohol (rxn09310)

Name of this SEED subsystem: Experimental Sulfur transfer Archaea
Class: Experimental Subsystems